Organism: Bos taurus
Type: enzyme
General function: Involved in sequence-specific DNA binding

Associated metabolites
Cyclic AMP

Protein: CAMP responsive element binding protein-like 1 (gene CREBL1, UniProt Q3KUS1, BMDBP01987)